dibutyldi(4-chlorobenzohydroxamato)tin(IV)
Homo sapiens, Comparative Toxicogenomics Database, MeSH C542282

Dibutyldi(4-chlorobenzohydroxamato)tin(IV) results in decreased expression of protein:
- COX5A, HSD17B10, NDUFS8, PRDX2, SOD2 (PMID 22732634)

Dibutyldi(4-chlorobenzohydroxamato)tin(IV) results in increased expression of protein:
- HINT1, LGALS1, PARK7, TXN (PMID 22732634)

Dibutyldi(4-chlorobenzohydroxamato)tin(IV) results in increased expression of mRNA:
- PARK7, TXN (PMID 22732634)
